MNXR157254: Fatty-acid--CoA ligase (alpla)

Reaction: Alpha Linoyl CoA n C1839 12 15CoA (MNXM1092551) + diphosphate (MNXM11) + AMP (MNXM728294) = Alpha linolenic acid 183 (MNXM1092561) + ATP (MNXM3) + CoA (MNXM727276)
Not balanced or not checked.
Compounds:
- Alpha Linoyl CoA n C1839 12 15CoA (MNXM1092551; biggM:alincoa)
- diphosphate (MNXM11; chebi:33019), HO7P2, charge -3, SMILES [H]OP(=O)([O-])OP(=O)([O-])[O-]
- AMP (MNXM728294; chebi:456215), C10H12N5O7P, charge -2, SMILES NC1=NC=NC2=C1N=CN2[C@@H]1O[C@H](COP(=O)([O-])[O-])[C@@H](O)[C@H]1O
- Alpha linolenic acid 183 (MNXM1092561; biggM:alpla)
- ATP (MNXM3; chebi:30616), C10H12N5O13P3, charge -4, SMILES NC1=NC=NC2=C1N=CN2[C@@H]1O[C@H](COP(=O)([O-])OP(=O)([O-])OP(=O)([O-])[O-])[C@@H](O)[C@H]1O
- CoA (MNXM727276; chebi:57287), C21H32N7O16P3S, charge -4, SMILES CC(C)(COP(=O)([O-])OP(=O)([O-])OC[C@H]1O[C@@H](N2C=NC3=C2N=CN=C3N)[C@H](O)[C@@H]1OP(=O)([O-])[O-])[C@@H](O)C(=O)NCCC(=O)NCCS

The same reaction in each source database:
- BiGG FACOAL2 (Fatty-acid--CoA ligase (alpla)): AMP C10H12N5O7P + Diphosphate + Alpha Linoyl CoA  n C1839 12 15CoA  C39H60N7O17P3S = ATP C10H12N5O13P3 + Coenzyme A + Alpha linolenic acid  183  C18H29O2
